Relations of Homo sapiens MIR5582 in Comparative Toxicogenomics Database, through Pathway Commons

MIR5582 is affected by beryllium sulfate [PMID 33197057]; sodium arsenite [PMID 34032870].